Deoxy-Ribonucleoside-Triphosphates (cpd26941) in ModelSEED biochemistry

formula C5H9O12P3R, charge -3; SMILES *[C@H]1C[C@H](O)[C@@H](COP(=O)([O-])OP(=O)([O-])OP(=O)([O-])O)O1

Synonyms: a dNTP; a deoxynucleoside triphosphate; a deoxyribonucleoside triphosphate

MetaCyc Deoxy-Ribonucleoside-Triphosphates

Formed in:
- 2 H+ + Reduced-flavodoxins + Ribonucleoside-Triphosphates <=> H2O + Deoxy-Ribonucleoside-Triphosphates + Oxidized-flavodoxins (rxn20783)
Consumed in:
- H2O + Deoxy-Ribonucleoside-Triphosphates + Ox-Thioredoxin <=> Red-Thioredoxin + Ribonucleoside-Triphosphates (rxn17147, EC 1.17.4.2)
- Deoxy-Ribonucleoside-Triphosphates <=> PPi (rxn19632, EC 2.7.7.31, 2.7.7.49)
- Deoxy-Ribonucleoside-Triphosphates <=> 2 Phosphate (rxn58518)
- Deoxy-Ribonucleoside-Triphosphates + Single-Stranded-DNAs <=> PPi + ssDNA/pppN(pdN)n-1 hybrid (rxn59128)
- DNA-N + Deoxy-Ribonucleoside-Triphosphates <=> PPi + DNA-N (rxn60852)